Possible Homo sapiens genes, matched automatically to the figure's text: EPOR, MAPK6, RIPK4, HUWE1
Possible Mus musculus genes, matched automatically to the figure's text: Epor, oh, Mapk6, Ripk4, Huwe1

Caption: (A) PHD3/EglN3 -mediated prolyl hydroxylation on EPOR (erythropoietin receptor) Pro419 and Pro426 residues facilitates EPOR binding with pVHL complex, hereby causing its proteasomal degradation. PHD3/EglN3 depletion stabilizes EPOR and, therefore, stimulates JAK/STAT signaling pathway-driven erythropoiesis. (B) MAPK6 (Mitogen-activated protein kinase 6) can be hydroxylated by PHD3/EglN3 on proline 25 (Pro25), which potentially leads to its dissociation from HUWE1 (HECT, UBA and WWE domain containing 1) E3 ubiquitin protein ligase, thus protecting it from proteasomal degradation. (C) RIPK4 hydroxylation by FIH affects RIPK4 activity, therefore contributing to Wnt signaling pathway activity modulation.
Paper: New Insights into Protein Hydroxylation and Its Important Role in Human Diseases. Giada Zurlo, et al. Biochim Biophys Acta. ;1866(2):208-220. PMC5138100, F6
Pathway figure: New Insights into Protein Hydroxylation and Its Important Role in Human Diseases
